Reaction: H(+) [side 1] + ADP [side 1] + 1-(9Z-hexadecenoyl)-sn-glycero-3-phosphate [side 2] + phosphate [side 1] = ATP [side 1] + 1-(9Z-hexadecenoyl)-sn-glycero-3-phosphate [side 1] + H2O [side 1]
Mass and charge balanced. Transport between compartments.
Compounds:
- H(+) (MNXM1; mnx:PROTON), H, charge 1, SMILES [H+]
- ADP (MNXM40333; chebi:456216), C10H12N5O10P2, charge -3, SMILES NC1=NC=NC2=C1N=CN2[C@@H]1O[C@H](COP(=O)([O-])OP(=O)([O-])[O-])[C@@H](O)[C@H]1O
- 1-(9Z-hexadecenoyl)-sn-glycero-3-phosphate (MNXM66496; chebi:74694), C19H35O7P, charge -2, SMILES CCCCCC/C=C\CCCCCCCC(=O)OC[C@@H](O)COP(=O)([O-])[O-]
- phosphate (MNXM9; chebi:43474), HO4P, charge -2, SMILES [H]OP(=O)([O-])[O-]
- ATP (MNXM3; chebi:30616), C10H12N5O13P3, charge -4, SMILES NC1=NC=NC2=C1N=CN2[C@@H]1O[C@H](COP(=O)([O-])OP(=O)([O-])OP(=O)([O-])[O-])[C@@H](O)[C@H]1O
- H2O (WATER; mnx:WATER), H2O, charge 0, SMILES [H]O[H]

The same reaction in each source database:
- ModelSEED: H2O [inside] + ATP [inside] + 1-(9Z-hexadecenoyl)-glycero-3-phosphate [inside] = ADP [inside] + Phosphate [inside] + H+ [inside] + 1-(9Z-hexadecenoyl)-glycero-3-phosphate [outside]

Names: Mg2+-ATPase; 3.6.3.1-RXN.ce.araexp.CPDQT-515_CPDQT-515; Flippase; Phospholipid-transporting ATPase
EC numbers: 3.6.3.1 (Transferred entry: 7.6.2.1)
Source identifiers: ModelSEED rxn27583
MetaNetX MNXR178089
